Text mining of the figure suggests these Homo sapiens genes: RAD51, BRCA2, MLH1, LUC7L2, MGMT, FOXM1, HNRNPC, TRAF6, ALDH1A3, HECTD2, USP4, ANXA2, LDHA, NEDD4, PTEN, GCLC

Caption: Histones Kla induces structural changes in chromatin that enhance the accessibility of DNA to transcription factors, leading to increased gene expression. As for other PTMs, histone Kla involves “writers” (lactyl transferases) that add lactyl groups, “erasers” that remove them, and “readers” recognizing these marks to regulate transcription. Kla can promote therapeutic resistance by modulating histone modifications, thereby activating the transcription of genes encoding key regulators of DNA damage repair pathways. This figure summarizes the predominant histone Kla sites (H3K18la, H3K9la, and H4K12la), the substrates modified by each histone modification, and links Kla on specific substrates to the molecular mechanisms underlying therapy resistance
Paper: Protein lactylation: a metabolic signal driving cancer therapy resistance. Silvia D’amico, et al. Cell Death Discov. 2026;12(NA). PMC13181098, F2
Pathway figure: Mechanistic roles of histone Kla in therapy resistance
